MNXR174753: monosaccharide-transporting ATPase

Reaction: alpha-D-paratopyranose (MNXM1369391) [side 1] + H(+) (MNXM1) [side 1] + ADP (MNXM40333) [side 1] + phosphate (MNXM9) [side 1] = alpha-D-paratopyranose (MNXM1369391) [side 2] + ATP (MNXM3) [side 1] + H2O (WATER) [side 1]
Mass and charge balanced. Transport between compartments.
Compounds:
- alpha-D-paratopyranose (MNXM1369391; chebi:59993), C6H12O4, charge 0, SMILES C[C@H]1O[C@H](O)[C@H](O)C[C@@H]1O
- H(+) (MNXM1; mnx:PROTON), H, charge 1, SMILES [H+]
- ADP (MNXM40333; chebi:456216), C10H12N5O10P2, charge -3, SMILES NC1=NC=NC2=C1N=CN2[C@@H]1O[C@H](COP(=O)([O-])OP(=O)([O-])[O-])[C@@H](O)[C@H]1O
- phosphate (MNXM9; chebi:43474), HO4P, charge -2, SMILES [H]OP(=O)([O-])[O-]
- ATP (MNXM3; chebi:30616), C10H12N5O13P3, charge -4, SMILES NC1=NC=NC2=C1N=CN2[C@@H]1O[C@H](COP(=O)([O-])OP(=O)([O-])OP(=O)([O-])[O-])[C@@H](O)[C@H]1O
- H2O (WATER; mnx:WATER), H2O, charge 0, SMILES [H]O[H]
EC numbers: 3.6.3.17 (Transferred entry: 7.5.2.8)

The same reaction in each source database:
- ModelSEED rxn18431 (monosaccharide-transporting ATPase; 3.6.3.17-RXN.ce.metaexp.CPD-9399_CPD-9399; ATP phosphohydrolase (monosaccharide-importing)): H2O [inside] + ATP [inside] + 3,6-dideoxy-D-ribo-hexose [outside] = ADP [inside] + Phosphate [inside] + H+ [inside] + 3,6-dideoxy-D-ribo-hexose [inside]
